Possible Homo sapiens genes, matched automatically to the figure's text: JAK2, SOCS3, GRB2, STAT3, MTOR

Caption: Intracellular signaling pathways recruited by leptin. The full-length isoform, ObRb, contains intracellular motifs required for activation of the JAK2/STAT3 signal transduction pathway. ObRb contains 4 important tyrosine residues that provide docking sites for signaling proteins with SHP2 domains. Activation of JAK2 occurs by transphosphorylation and subsequent phosphorylation of tyrosine residues in the cytoplasmic region of the receptor. Phosphorylation of STAT3 leads to their dissociation from the receptor and the formation of active dimers, which translocate to the nucleus to regulate gene expression, binding to the promoter regions of target genes. The leptin-regulated STAT3 signaling may interact with STAT5, which may regulate STAT3-dependent gene expression. The ability of SOCS3 to inhibit leptin-stimulated phosphorylation of JAK2 provides a negative-feedback mechanism on the leptin signaling system. The ERK members of the MAPK family are components of the well-defined AMPK-Ras/Raf/MAPK signaling cascade and have become activated by leptin. Leptin activates PI3K signaling via IRS-1 and/or IRS-2 phosphorylation. The PTP1B inhibits leptin-stimulated phosphorylation of IRS-1/2 and/or JAK2. Leptin administration results further in Akt/mTOR phosphorylation followed by regulation of FOXO and S6 expression.
Paper: Leptin's Role in Lipodystrophic and Nonlipodystrophic Insulin-Resistant and Diabetic Individuals. Hyun-Seuk Moon, et al. Endocr Rev. 2013 Jun;34(3):377-412. PMC3660716, F1
Pathway figure: Intracellular signaling pathways recruited by leptin
